MNXR199737: reaction in the MetaNetX namespace

Reaction: (1R,2S)-2-methylcyclopropane-1-carboxyl-[ACPI domain within CurA polyketide synthase] (MNXM1562604) + NADP(+) (MNXM5) + chloride (MNXM735978) = 4-chloro-3-methylbut-2-enoyl-[ACPI domain within CurA polyketide synthase] (MNXM1562641) + NADPH (MNXM738702)
Mass and charge balanced.

The same reaction in each source database:
- MetaCyc RXN-23044: 4-chloro-3-methylbut-2-enoyl-[ACPI domain within CurA polyketide synthase] + NADPH => (1R,2S)-2-methylcyclopropane-1-carboxyl-[ACPI domain within CurA polyketide synthase] + chloride + NADP+
